Ferroptosis in effects of anesthetics on multiple organ diseases: A literature review
Role of ferroptosis in effects of anesthetics on multiple organ diseases: A literature review. Gulibositan Abudurousuli, et al. Heliyon. 2023 Oct;9(10):e20405. PMC10539942, F1

Mechanism of anesthetics and adjuvant drugs affecting the process of cellular ferroptosis. Dex, dexmedetomidine; Eto, etomidate; Sevo, sevoflurane; Pro, propofol; Ket, ketamine; Iso, isoflurane; HO-1, Heme oxygenase 1; Nrf2, nuclear factor erythroid 2-related factor 2; G6PD, glucose-6-phosphate dehydrogenase; PPP, pentose phosphate pathway; GPX4, glutathione peroxidase 4; GSH, glutathione; ACSL4, acyl-CoA synthetase long-chain family member 4; LPCAT3, lysophosphatidylcholine acyltransferase 3; KEAP1, Kelch-like ECH-associated protein 1; Akt, serine/threonine kinase; SLC7A11, Beclin1-solute carrier family 7member 11; NMDAR, N-methyl-d-aspartate receptor; Mito, mitochondria; ROS, lipid-reactive oxygen species; DMT1, divalent metal ion-binding protein; IRP1, iron regulatory protein 1; TfR1, transferrin receptor1.

Candidate Homo sapiens genes, from OCR of the figure and alias matching: STAT3, LPCAT3, ACSL4, KEAP1, G6PD, GPX4
